Cleavage furrow
Organism: Homo sapiens
Source: UniProt location, location

Members (39):
1. ANKRD45, ARF6, CEP55, DCTN3, ECT2, FSD1, HMCN1, HMCN2, ITGB1, MASTL, MYLK, NDE1, PITPNM1, PKN1, PKN2, PLCD3, PLEKHG6, PLK4, PPP1CC, PSD, PSD2, PSTPIP1, RAB11A, RAB11FIP3, RAB11FIP4, RAB21, RACGAP1, RALA, RDX, RHOA, RHOB, RHOC, SEPTIN2, SEPTIN6, SEPTIN7, SSH1, SVIL, WDR73, ZFYVE19